Pathway figure: Development of a Reporter System for In Vivo Monitoring of Gamma-Secretase Activity in Drosophila
Paper: Development of a Reporter System for In Vivo Monitoring of γ-Secretase Activity in Drosophila. Young Gi Hong, et al. Mol Cells. 2017 Jan 31;40(1):73-81. PMC5303891, F1
Candidate Homo sapiens genes, from OCR of the figure and alias matching: EGF, HBD

Caption: (A) Schematic diagram of the Notch- and APPL-based reporter transgenes. SP, signal peptide; EGF, epidermal growth factor-like; LNR, Lin12-Notch repeats; ANK, seven ankyrin repeat domains; NICD, Notch intracellular domain; Su(H)DB, the DNA-binding domain of Su(H); VP16AD, the transcriptional activation domain of the virus VP16; HBD, heparin-binding domain; CuBD, copper-binding domain; Ac, acidic domain; E2, APP extracellular carbohydrate domain. (B) Transcriptional switch in the Drosophila canonical Notch signaling pathway. In the absence of Notch signaling, Su(H) protein functions as a transcriptional repressor through recruiting co-repressors (Co-R) including Hairless, Groucho and CtBP. Notch activation is triggered by ligand binding and sequential cleavages of ADAM family metalloproteases and γ-secretase. The second cleavage liberates the NICD, which then enters the nucleus and associates with Su(H) and Mastermind (MAM) to drive the transcription of Notch target genes. Co-A, co-activators.
